A KEGG ortholog group

## Functional classification
  KEGG Orthology (KO) > Brite Hierarchies > Viral protein families > Viral proteins
  Viral proteins > dsDNA viruses (phages) > Escherichia phage

Name of this ortholog: Straboviridae rpoH-modulating protein
KEGG ortholog K21074
Symbol: mrh

## References
  Mosig G et al. Several new bacteriophage T4 genes, mapped by sequencing deletion endpoints between genes 56 (dCTPase) and dda (a DNA-dependent ATPase-helicase) modulate transcription. Gene 223:143-55 (1998) PMID:9858714
